# dinQ

Organism: Escherichia coli K-12 MG1655
Source: RegulonDB 14.5
Location: 3647705-3647788, reverse strand
Promoter sequences: the transcription start is the capital letter

Genes in order:
1. dinQ (b4613): membrane toxin DinQ

Transcription units:
- dinQ, from promoter dinQp (sigma70), start -194 from dinQ, sequence actgaaactattgcaaggacgtgctggttttataacctgcatgtactgtatgattatccaGttagctctgaggcattttca; repressed by LexA, AgrB; ends at a mapped terminator. Strong evidence, PMID 10760155, 23408903, 23408908.
